Reaction: 2 alpha-D-glucose = 2-alpha-D-glucosyl-D-glucose + H2O
Mass and charge balanced.
Compounds:
- alpha-D-glucose (MNXM1105027; chebi:17925), C6H12O6, charge 0, SMILES OC[C@H]1O[C@H](O)[C@H](O)[C@@H](O)[C@@H]1O
- 2-alpha-D-glucosyl-D-glucose (MNXM736547; chebi:33020), C12H22O11, charge 0, SMILES O=C[C@H](O[C@H]1O[C@H](CO)[C@@H](O)[C@H](O)[C@H]1O)[C@@H](O)[C@H](O)[C@H](O)CO
- H2O (WATER; mnx:WATER), H2O, charge 0, SMILES [H]O[H]

The same reaction in each source database:
- SABIO-RK: H2O + Kojibiose = 2 alpha-D-Glucose

Names: alpha-glucosidase
EC numbers: 3.2.1.20 (alpha-glucosidase)
Source identifiers: SABIO-RK 11796
MetaNetX MNXR130800
